selenomethylselenocysteine
Homo sapiens, Comparative Toxicogenomics Database, MeSH C002979

Selenomethylselenocysteine results in increased expression of mRNA:
- BANP, CHMP1A, COL4A5, COL6A1, GPX1, GPX4, GRIK1, GRIK3, IGF1R, MSRB1, P4HA1, RAB3B, RAB4A, SCARB1, SELENOF, SELENOP, SELENOW, SORT1, STX3, TRNAU1AP (PMID 18514395)

Selenomethylselenocysteine results in decreased expression of protein:
- CCND1, ESR1, MKI67, PGR (PMID 18855134)
- COL1A1, COL1A2 (PMID 18514395)

Selenomethylselenocysteine results in decreased expression of mRNA:
- COL1A1, COL1A2, COL7A1, SNAP23 (PMID 18514395)
- BCL2 (PMID 19360359)

Selenomethylselenocysteine metabolite results in increased expression of protein modified form:
- CASP3, CASP6, CASP8, CASP9, PARP1 (PMID 25321483)

Selenomethylselenocysteine metabolite results in increased expression of mRNA:
- APAF1, BAK1, BCL2L11, BMF (PMID 25321483)

Selenomethylselenocysteine metabolite results in increased expression of protein:
- BMF, CDKN1A (PMID 25321483)

Selenomethylselenocysteine metabolite results in decreased expression of mRNA:
- BCL2L1 (PMID 25321483)

Selenomethylselenocysteine results in increased expression of:
- CES1 (PMID 15897249)

Selenomethylselenocysteine results in increased activity of protein:
- GPX1 (PMID 19033020)

Selenomethylselenocysteine results in increased expression of protein:
- GPX1 (PMID 19033020)

Interactions in context:
- [selenomethylselenocysteine co-treated with Irinotecan] results in decreased expression of ABCC1 (PMID 15897249)
- [selenomethylselenocysteine results in decreased expression of BCL2 mRNA] which results in increased activity of TNFSF10 protein (PMID 19360359)
- 4-(4-((5-(4,5-dimethyl-2-nitrophenyl)-2-furanyl)methylene)-4,5-dihydro-3-methyl-5-oxo-1H-pyrazol-1-yl)benzoic acid inhibits the reaction [selenomethylselenocysteine metabolite results in increased expression of BMF mRNA] (PMID 25321483)
- BMF protein promotes the reaction [selenomethylselenocysteine metabolite results in increased expression of CASP3 protein modified form] (PMID 25321483)
- BMF protein promotes the reaction [selenomethylselenocysteine metabolite results in increased expression of CASP6 protein modified form] (PMID 25321483)
- BMF protein promotes the reaction [selenomethylselenocysteine metabolite results in increased expression of CASP9 protein modified form] (PMID 25321483)
- BMF protein promotes the reaction [selenomethylselenocysteine metabolite results in increased expression of PARP1 protein modified form] (PMID 25321483)
- HDAC8 inhibits the reaction [selenomethylselenocysteine metabolite results in increased expression of BMF mRNA] (PMID 25321483)
- selenomethylselenocysteine metabolite inhibits the reaction [HDAC8 protein binds to BMF promoter] (PMID 25321483)
- selenomethylselenocysteine metabolite inhibits the reaction [STAT3 protein binds to BMF promoter] (PMID 25321483)
- selenomethylselenocysteine metabolite promotes the reaction [EP300 protein binds to BMF promoter] (PMID 25321483)
- selenomethylselenocysteine metabolite promotes the reaction [SP3 protein binds to BMF promoter] (PMID 25321483)
- STAT3 protein inhibits the reaction [selenomethylselenocysteine metabolite results in increased expression of BMF mRNA] (PMID 25321483)
- [selenomethylselenocysteine co-treated with Tamoxifen] results in decreased expression of CCND1 protein (PMID 18855134)
- [Aminooxyacetic Acid results in decreased metabolism of selenomethylselenocysteine] which results in decreased expression of CDKN1A protein (PMID 25321483)
- [selenomethylselenocysteine co-treated with Irinotecan] results in increased expression of CYP3A5 (PMID 15897249)
- [selenomethylselenocysteine co-treated with Irinotecan] results in decreased expression of DRG1 (PMID 15897249)
- [selenomethylselenocysteine co-treated with Tamoxifen] results in decreased expression of ESR1 protein (PMID 18855134)
- [selenomethylselenocysteine co-treated with Irinotecan] results in increased expression of FASLG (PMID 15897249)
- [selenomethylselenocysteine co-treated with Tamoxifen] results in decreased expression of MKI67 protein (PMID 18855134)
- [Aminooxyacetic Acid results in decreased metabolism of selenomethylselenocysteine] which results in decreased expression of PARP1 protein modified form (PMID 25321483)
- [selenomethylselenocysteine co-treated with Tamoxifen] results in decreased expression of PGR protein (PMID 18855134)
- SLC3A1 protein results in increased uptake of selenomethylselenocysteine (PMID 18845132)
- selenomethylselenocysteine inhibits the reaction [Zinc binds to XPA protein] (PMID 15265038)

Effects on cell and tissue processes:
- [arsenite co-treated with selenomethylselenocysteine] results in decreased cellular metabolic process, in Hepatocytes, Cell Line (PMID 34678219)
- [Aminooxyacetic Acid results in decreased metabolism of selenomethylselenocysteine] which results in decreased histone H3 acetylation, in HCT116 Cells (PMID 25321483)
- BMF protein promotes the reaction [selenomethylselenocysteine metabolite results in increased histone H3 acetylation], in HCT116 Cells (PMID 25321483)
- selenomethylselenocysteine metabolite results in increased histone H3 acetylation, in HCT116 Cells (PMID 25321483)
- selenomethylselenocysteine metabolite results in increased histone H3 acetylation, in HT29 Cells (PMID 25321483)
- selenomethylselenocysteine metabolite results in increased histone H3 acetylation, in Neural Stem Cells, Cell Line, Tumor (PMID 25321483)
- selenomethylselenocysteine metabolite results in increased histone H3 acetylation, in Prostate, Cell Line, Tumor (PMID 25321483)
- selenomethylselenocysteine metabolite results in increased histone H3 acetylation, in MCF-7 Cells (PMID 25321483)
- selenomethylselenocysteine metabolite results in increased histone H3 acetylation, in Lung, Cell Line, Tumor (PMID 25321483)
- selenomethylselenocysteine metabolite results in increased histone H3 acetylation, in Lymphoid Progenitor Cells, Cell Line, Tumor (PMID 25321483)
- selenomethylselenocysteine results in increased histone H3 acetylation, in Neural Stem Cells, Cell Line, Tumor (PMID 25321483)
- selenomethylselenocysteine results in increased histone H3 acetylation, in Prostate, Cell Line, Tumor (PMID 25321483)
- selenomethylselenocysteine results in increased histone H3 acetylation, in Lung, Cell Line, Tumor (PMID 25321483)
- selenomethylselenocysteine results in increased histone H3 acetylation, in Lymphoid Progenitor Cells, Cell Line, Tumor (PMID 25321483)
- selenomethylselenocysteine results in increased histone H3 acetylation, in MCF-7 Cells (PMID 25321483)
- selenomethylselenocysteine results in increased negative regulation of histone H4 acetylation, in Neural Stem Cells, Cell Line, Tumor (PMID 25321483)
- [selenomethylselenocysteine metabolite results in increased expression of CDKN1A protein] which results in increased negative regulation of mitotic cell cycle, in HCT116 Cells (PMID 25321483)
- BMF protein promotes the reaction [selenomethylselenocysteine metabolite results in increased positive regulation of apoptotic process], in HCT116 Cells (PMID 25321483)
- selenomethylselenocysteine metabolite results in increased positive regulation of apoptotic process, in HCT116 Cells (PMID 25321483)
- selenomethylselenocysteine metabolite results in increased positive regulation of apoptotic process, in HT29 Cells (PMID 25321483)
- selenomethylselenocysteine metabolite results in increased positive regulation of histone H3-K9 dimethylation, in HCT116 Cells (PMID 25321483)
- selenomethylselenocysteine metabolite results in increased positive regulation of histone H3-K9 dimethylation, in HT29 Cells (PMID 25321483)
- selenomethylselenocysteine metabolite results in increased positive regulation of histone H3-K9 trimethylation, in HCT116 Cells (PMID 25321483)
- selenomethylselenocysteine metabolite results in increased positive regulation of histone H3-K9 trimethylation, in HT29 Cells (PMID 25321483)
- selenomethylselenocysteine metabolite results in increased positive regulation of histone H4 acetylation, in HCT116 Cells (PMID 25321483)
- selenomethylselenocysteine metabolite results in increased positive regulation of histone H4 acetylation, in HT29 Cells (PMID 25321483)
- selenomethylselenocysteine metabolite results in increased positive regulation of histone H4 acetylation, in Neural Stem Cells, Cell Line, Tumor (PMID 25321483)
- selenomethylselenocysteine metabolite results in increased positive regulation of transcription from RNA polymerase II promoter involved in cellular response to chemical stimulus, in HCT116 Cells (PMID 25321483)
